Automatic matches of the figure's words to Homo sapiens gene names (unchecked): MERTK, IL33, IL1RAP, ST2, CCR2, CD80, TLR4, CD4

Caption: Impaired monocytes function in ACLF. Monocytes present antigens through human leukocyte antigen class II molecules such as HLA-DR. Ongoing injury in ACLF decreases monocyte HLA-DR expression, escalates MERTK expression, and subsequently impairs monocyte function to control the infection. MERTK inhibits the monocyte inflammatory response through avoiding TLR activation and inflammatory cytokine production. High PD1 expressing CD4/CD8 T cells and Tregs constrain monocyte inflammatory cytokine production. IL-33 re-establishes monocyte HLA-DR expression along with CCR2 and the co-stimulatory molecule CD80 and restores inflammatory cytokine production through the activation of the ERK1/2 pathway. MERTK blockades inhibit SOCS signaling and improve the production of inflammatory cytokines. HLA-DR, Human leukocyte antigen- antigen D related; MERTK, MER tyrosine kinase; TLR, Toll-like receptor; PD-1, Programmed death-1; CCR2, Chemokine receptor 2; ERK, Extracellular signal-regulated kinases; SCOS, Suppressor of cytokine signaling.
Paper: Abnormal Innate Immunity in Acute-on-Chronic Liver Failure: Immunotargets for Therapeutics. Arshi Khanam, et al. Front Immunol. 2020;11:2013. PMC7578249, F4
Pathway figure: Impaired monocytes function in ACLF
